4-hydroxy-4,4'-diapolycopene (cpd31692) in ModelSEED biochemistry

formula C30H40O, charge 0, mass 416.645; SMILES CC(C)=C/C=C/C(C)=C/C=C/C(C)=C/C=C/C=C(C)/C=C/C=C(C)/C=C/C=C(\C)CO; InChIKey PNNSOSTZWAFLPH-FXMPDBABSA-N

MetaCyc CPD-20452

Formed in:
- O2 + 4,4'-Diapolycopene + Donor-H2 <=> H2O + Acceptor + 4-hydroxy-4,4'-diapolycopene (rxn45994)
Consumed in:
- O2 + Donor-H2 + 4-hydroxy-4,4'-diapolycopene <=> H2O + Acceptor + 4,4-dihydroxy-4,4'-diapolycopene (rxn43967)